NOL biosynthetic pathway
Plants as biofactories for production of the aphid sex pheromone nepetalactone. Abraham Ontiveros‐Cisneros, et al. Physiol Plant. 2025 Feb 16;177(1). PMC11830648, F1

NOL biosynthetic pathway. All enzymes are based on C. roseus seco‐iridoid pathway with the addition of MLPL from Nepeta mussinii. IPP = isopentenyl pyrophosphate, DMAPP = dimethylallyl pyrophosphate, GPP = geranyl diphosphate, GPPS = GPP synthase, GES = geraniol synthase, G8O = geraniol 10 hydroxylase/8‐oxidase, 8HGO = 8‐hydroxygeraniol oxidoreductase, ISY = iridoid synthase, MLPL = major latex protein‐like protein
